SLC35A4
Organism: Homo sapiens
Identifier: Q96G79
Protein name: Probable UDP-sugar transporter protein SLC35A4

Regulation collected from pathway and interaction resources:
1. MYCN (N-myc proto-oncogene protein) induces transcription of SLC35A4 [HTRI, HTRIdb, DoRothEA confidence D; PMID 16093321]

Intercellular roles and location: intracellular, receptor, transmembrane